Activated Macrophage – A Tough Fortress for Virus Invasion: How Viruses Strike Back
The Activated Macrophage – A Tough Fortress for Virus Invasion: How Viruses Strike Back. Andra Banete, et al. Front Microbiol. 2021;12:803427. PMC8787342, F1

Innate immune antagonism by viruses. Retinoic acid-inducible gene I (RIG-I) and melanoma differentiation-associated gene 5 (MDA5) detect cytosolic viral RNA and interact with MAVS, cGAS binds DNA to activate the STING pathway. Viral PAMPs interact with Toll-like receptors expressed on the plasma membrane and in the endosome, leading to the activation of MyD88 and TRIF. Detection of viral nucleic acid triggers downstream signaling culminate in the phosphorylation and activation of interferon regulatory factors (IRFs) 3 and 7, and expression of type I interferons (IFN) together with NF-kB. Viral proteins inhibit innate sensing and signaling by interacting with cellular proteins at several steps, as shown. Black arrows indicate pathways that lead to the activation of downstream molecules, while red blunted arrows indicate steps that are inhibited. Figure created with licensed Biorender software.

Automatic matches of the figure's words to Homo sapiens gene names (unchecked): IRF3, MAVS, IRF7, TRIM29, CGAS, MYD88, TLR2, TLR9, TNF, IL6, CXCL8, CCL2, CD86, CD80, TLR7, TLR4, TLR3
Automatic matches of the figure's words to Mus musculus gene names (unchecked): Irf3, Mavs, Irf7, Ifna, Trim29, Cgas, Myd88, Tlr2, Tlr9, Tnf, Il6, Ccl2, Cd86, Cd80, Tlr7, Tlr4, Tlr3
